# 2-amino-3-ketobutyrate coenzyme A ligase (kbl, b3617, UniProt P0AB77); also called AKB ligase, Glycine acetyltransferase

Organism: Escherichia coli K-12 MG1655
EC: 2.3.1.29
General function: Involved in glycine C-acetyltransferase activity
Specific function: Catalyzes the cleavage of 2-amino-3-ketobutyrate to glycine and acetyl-CoA

## Pathways
Glycine, serine and threonine metabolism (ec00260)

## Metabolites
Acetyl-CoA; Coenzyme A; Glycine; L-2-Amino-3-oxobutanoic acid

## Gene Ontology
Function: acetyltransferase activity; acyltransferase activity; binding; C-acetyltransferase activity; catalytic activity; cofactor binding; glycine C-acetyltransferase activity; pyridoxal phosphate binding; transferase activity; transferase activity, transferring acyl groups; transferase activity, transferring acyl groups other than amino-acyl groups; transferase activity, transferring nitrogenous groups
Process: biosynthetic process; metabolic process

## References
PMID 3287333, PMID 9278503, PMID 16738553, PMID 3117785, PMID 2104756, PMID 11318637, PMID 8041620